Pathway figure: Prevention trumps treatment of antibody-mediated transplant rejection
Paper: Prevention trumps treatment of antibody-mediated transplant rejection. Stuart J. Knechtle, et al. J Clin Invest. 2010 Apr 1;120(4):1036-1039. PMC2846071, F1
Automatic matches of the figure's words to Homo sapiens gene names (unchecked): C3, CD28, BCR, CD4, CD40

Caption: (i) CD20-specific mAb (i.e., rituximab) (anti-CD20), as reported in the current issue of the JCI by Kelishadi et al (), binds and selectively depletes CD20+ B cells, thereby reducing alloantibody levels. Third generation CD20-specific mAbs are under development (e.g., ocrelizumab, ofatumumab). (ii) Inhibitors such as belimumab neutralize BAFF, while inhibitors such as atacicept (TACI-Ig) inhibit both BAFF and APRIL. (iii) Proteasome inhibitors (e.g., bortezomib) reversibly bind to the proteasome and disrupt various cell signaling pathways including the NF-κB pathway. (iv) Complement inhibitors, such as eculizumab (an antibody specific for complement component 5 [C5]), bind the complement protein C5, leading to cessation of complement-mediated cell lysis via the membrane attack complex (MAC). Since activation of the complement system is initiated by binding of 2 alloantibody molecules to a multivalent antigen followed by formation of the C1 complex, C1 inhibitor (C1-INH) prevents initiation of the serial complement cascade by inhibiting proteolytic cleavage of later complement components (specifically C2 and C4) and formation of C3 convertase. (v) Abatacept and belatacept (LEA29Y) are CTLA4-Ig molecules that bind the B7 costimulation molecule and block T cell costimulation of B cell activation and thereby production of alloantibodies. (vi) CD40-specific mAb (anti-CD40) binds the CD40 costimulation molecule. Blocking CD40L/CD40 interactions with CD40-specific antibody prevents T cell help to B cell activation, and consequently alloantibody production is inhibited.
